ADP-L-glycero-beta-D-manno-heptose biosynthesis in Yersinia pestis bv. Antiqua (strain Antiqua)

Class: Nucleotide-sugar biosynthesis

Sub-pathway: ADP-L-glycero-beta-D-manno-heptose from D-glycero-beta-D-manno-heptose 7-phosphate
Step 1 of 4: Bifunctional protein HldE, gene hldE (YPA_3136), UniProt Q1C374, EC 2.7.1.167, 2.7.7.70
  D-glycero-beta-D-manno-heptose 7-phosphate + ATP = D-glycero-beta-D-manno-heptose 1,7-bisphosphate + ADP + H(+) [RHEA:27473]
  D-glycero-beta-D-manno-heptose 1-phosphate + ATP + H(+) = ADP-D-glycero-beta-D-manno-heptose + diphosphate [RHEA:27465]
  Function: Catalyzes the phosphorylation of D-glycero-D-manno-heptose 7-phosphate at the C-1 position to selectively form D-glycero-beta-D-manno-heptose-1,7-bisphosphate.
  Function: Catalyzes the ADP transfer from ATP to D-glycero-beta-D-manno-heptose 1-phosphate, yielding ADP-D-glycero-beta-D-manno-heptose.
  Evidence for the pathway: by sequence model
Step 3 of 4: Bifunctional protein HldE, gene hldE (YPA_3136), UniProt Q1C374, EC 2.7.1.167, 2.7.7.70
  D-glycero-beta-D-manno-heptose 7-phosphate + ATP = D-glycero-beta-D-manno-heptose 1,7-bisphosphate + ADP + H(+) [RHEA:27473]
  D-glycero-beta-D-manno-heptose 1-phosphate + ATP + H(+) = ADP-D-glycero-beta-D-manno-heptose + diphosphate [RHEA:27465]
  Evidence for the pathway: by sequence model
Step 4 of 4: ADP-L-glycero-D-manno-heptose-6-epimerase, gene hldD (YPA_3484), UniProt Q1C276, EC 5.1.3.20
  ADP-D-glycero-beta-D-manno-heptose = ADP-L-glycero-beta-D-manno-heptose [RHEA:17577]
  Cofactors: NADP(+)
  Function: Catalyzes the interconversion between ADP-D-glycero-beta-D-manno-heptose and ADP-L-glycero-beta-D-manno-heptose via an epimerization at carbon 6 of the heptose.
  Evidence for the pathway: by sequence model
